Regulon: S15 regulon
Species: Streptococcus sanguinis SK36
Database: RegPrecise 3
Biological process: Ribosome biogenesis
Regulator family: RF00114
Regulog: S15 - Streptococcaceae
Regulator type: RNA regulatory element
Size: 1 genes in 1 operons
Method: comparative genomics reconstruction; positions are relative to the first gene's start codon

Regulated operons:
Operon rpsO
  Element: TCTTGGTTGCAGGCC... at -35 (score 27.8)
  rpsO (SSA_2058): SSU ribosomal protein S15p (S13e)
